ATG2A (Homo sapiens): relations recorded in Comparative Toxicogenomics Database
Pathway Commons computed the links between genes from records about chemicals. Many just mean that two genes share a chemical or a treatment in the cited papers.

ATG2A has its expression controlled by TNF [PMID 33609687].
ATG2A is affected by Arsenic [PMID 24525453]; FR900359 [PMID 37730182]; N(alpha)-methyl-L-tryptophan [PMID 31054353]; acrolein [PMID 32699268]; acrylamide [PMID 32763439]; all-trans-retinoic acid [PMID 33167477]; alpha-pinene [PMID 32699268]; aristolochic acid A [PMID 33212167]; azathioprine [PMID 22623647]; caffeine [PMID 35688186]; cyclosporin A [PMID 25562108]; dicrotophos [PMID 28302478]; doxorubicin [PMID 29803840]; ozone [PMID 32699268, 35430440]; quercetin [PMID 21632981]; silicon dioxide [PMID 25895662]; trichostatin A [PMID 28542535]; trovafloxacin [PMID 33609687]; urethane [PMID 28818685]; valproic acid [PMID 29154799]; volatile organic compound [PMID 32699268]; zoledronic acid [PMID 28871336].